MNXR171743: reaction in the MetaNetX namespace

Reaction: D-glucose + stigmasterol = stigmasteryl 3-beta-D-glucoside + H2O
Mass and charge balanced.
Compounds:
- D-glucose (MNXM1364061; chebi:4167), C6H12O6, charge 0, SMILES OC[C@H]1OC(O)[C@H](O)[C@@H](O)[C@@H]1O
- stigmasterol (MNXM739074; chebi:28824), C29H48O, charge 0, SMILES CC[C@H](/C=C/[C@@H](C)[C@H]1CC[C@H]2[C@@H]3CC=C4C[C@@H](O)CC[C@]4(C)[C@H]3CC[C@]12C)C(C)C
- stigmasteryl 3-beta-D-glucoside (MNXM484455; chebi:68383), C35H58O6, charge 0, SMILES CC[C@H](/C=C/[C@@H](C)[C@H]1CC[C@H]2[C@@H]3CC=C4C[C@@H](O[C@@H]5O[C@H](CO)[C@@H](O)[C@H](O)[C@H]5O)CC[C@]4(C)[C@H]3CC[C@]12C)C(C)C
- H2O (WATER; mnx:WATER), H2O, charge 0, SMILES [H]O[H]

The same reaction in each source database:
- Rhea 62028: stigmasteryl 3-beta-D-glucoside + H2O = stigmasterol + D-glucose
